Reaction: PMF (MNXM01) [side 1] + 3-(carbamoylamino)propanoate (MNXM802) [side 1] = PMF (MNXM01) [side 2] + 3-(carbamoylamino)propanoate (MNXM802) [side 2]
Mass and charge balanced. Transport between compartments.
Compounds:
- PMF (MNXM01; mnx:PMF), H, charge 1, SMILES [H+]
- 3-(carbamoylamino)propanoate (MNXM802; chebi:11892), C4H7N2O3, charge -1, SMILES NC(=O)NCCC(=O)[O-]

The same reaction in each source database:
- BiGG: H+ [cytosol] + N-Carbamoyl-beta-alanine [cytosol] = H+ [extracellular] + N-Carbamoyl-beta-alanine [extracellular]
- VMH: h [extracellular] + N-carbamoyl-beta-alaninate [extracellular] => h [cytosol] + N-carbamoyl-beta-alaninate [cytosol]

Names: Transport of 3-Ureidopropionate

Source identifiers: BiGG BALABETAtc2, VMH BALABETAtc2
MetaNetX MNXR154846
